Cholesterol metabolism in Xenopus laevis (African clawed frog)

Class: Steroid metabolism

Member: Steroidogenic acute regulatory protein, gene star, UniProt Q9DG08
  cholesterol(in) = cholesterol(out) [RHEA:39747]
  Location: Mitochondrion outer membrane. Mitochondrion matrix
  Evidence for the pathway: by similarity
